5-iodo-3-(2-azetidinylmethoxy)pyridine
Homo sapiens, Comparative Toxicogenomics Database, MeSH C426745

Interactions in context:
- 2-(2-amino-3-methoxyphenyl)-4H-1-benzopyran-4-one inhibits the reaction [[5-iodo-3-(2-azetidinylmethoxy)pyridine binds to and results in increased activity of CHRNB2 protein] which results in decreased susceptibility to Okadaic Acid] (PMID 21715663)
- 2-(4-morpholinyl)-8-phenyl-4H-1-benzopyran-4-one inhibits the reaction [[5-iodo-3-(2-azetidinylmethoxy)pyridine binds to and results in increased activity of CHRNB2 protein] which results in decreased susceptibility to Okadaic Acid] (PMID 21715663)
- [5-iodo-3-(2-azetidinylmethoxy)pyridine binds to and results in increased activity of CHRNB2 protein] inhibits the reaction [Okadaic Acid results in increased expression of GSK3B protein] (PMID 21715663)
- [5-iodo-3-(2-azetidinylmethoxy)pyridine binds to and results in increased activity of CHRNB2 protein] inhibits the reaction [Okadaic Acid results in increased expression of GSK3B protein modified form] (PMID 21715663)
- [5-iodo-3-(2-azetidinylmethoxy)pyridine binds to and results in increased activity of CHRNB2 protein] inhibits the reaction [Okadaic Acid results in increased phosphorylation of MAPT protein] (PMID 21715663)
- [5-iodo-3-(2-azetidinylmethoxy)pyridine binds to and results in increased activity of CHRNB2 protein] which results in decreased susceptibility to Okadaic Acid (PMID 21715663)
- [5-iodo-3-(2-azetidinylmethoxy)pyridine binds to and results in increased activity of CHRNB2 protein] which results in decreased uptake of Calcium (PMID 21715663)
- [5-iodo-3-(2-azetidinylmethoxy)pyridine binds to and results in increased activity of CHRNB2 protein] which results in increased phosphorylation of GSK3B protein (PMID 21715663)
- [5-iodo-3-(2-azetidinylmethoxy)pyridine binds to and results in increased activity of CHRNB2 protein] which results in increased phosphorylation of MAPK1 protein (PMID 21715663)
- [5-iodo-3-(2-azetidinylmethoxy)pyridine binds to and results in increased activity of CHRNB2 protein] which results in increased phosphorylation of MAPK3 protein (PMID 21715663)
- alpha-conotoxin MII inhibits the reaction [[5-iodo-3-(2-azetidinylmethoxy)pyridine binds to and results in increased activity of CHRNB2 protein] which results in decreased uptake of Calcium] (PMID 21715663)
- Calcium affects the reaction [[5-iodo-3-(2-azetidinylmethoxy)pyridine binds to and results in increased activity of CHRNB2 protein] which results in decreased susceptibility to Okadaic Acid] (PMID 21715663)
- Dihydro-beta-Erythroidine inhibits the reaction [[5-iodo-3-(2-azetidinylmethoxy)pyridine binds to and results in increased activity of CHRNB2 protein] which results in decreased uptake of Calcium] (PMID 21715663)
- Mecamylamine inhibits the reaction [[5-iodo-3-(2-azetidinylmethoxy)pyridine binds to and results in increased activity of CHRNB2 protein] which results in decreased uptake of Calcium] (PMID 21715663)
